Antagonism of IL‐1 signaling pathway
“How to Release or Not Release, That Is the Question.” A Review of Interleukin‐1 Cellular Release Mechanisms in Vascular Inflammation. Evan Kidder, et al. J Am Heart Assoc. 2024 Mar 05;13(5). PMC10944040, F3

Classical IL‐1a/IL‐1B signaling through the IL‐1R1 complex as described in Figure 2 (A). IL‐1Ra is a natural competitive inhibitor that competes with the IL‐1 ligand at the receptor site (B). Once it binds to the receptor, there is no ensuing downstream activation, because IL‐1Ra lacks the domain that allows it to bind to the IL‐1R AcP. Binding between IL‐1 and IL‐1R2 does not initiate the activation pathway (C). IL‐1R2 molecules are decoy receptors; once they bind to IL‐1 they form a trimeric complex with IL‐1R AcP, separate from the cells and exist in a soluble state (sIL‐1R2). It is believed that by binding to IL‐1R2, IL‐1 is kept away from its signaling receptor (IL‐1R1). sIL‐1R2 can also bind to the pro‐form of IL‐1 (pro‐IL‐1) and possibly other forms, preventing cleavage by extracellular proteases. IL‐1β indicates interleukin‐1 beta; IL‐1R1, interleukin‐1 receptor type‐I; IL‐1R AcP, IL‐1 receptor accessory protein; IL‐1Ra, interleukin‐1 receptor antagonist; IRAK1/4, interleukin‐1 receptor‐associated kinase 1/4; MyD88, myeloid differentiation primary response protein 88; and sIL‐1R2, soluble interleukin‐1 receptor type‐2

Text mining of the figure suggests these Homo sapiens genes: IL1RAP, IRAK4, MYD88, IL1R1, IL1R2
